alox12 (ZFIN:ZDB-GENE-030131-1452)
Organism: Danio rerio
Type: Gene Ontology causal activity model

Annotated activities:
- alox12 has arachidonate 12(S)-lipoxygenase activity [PMID 22143766]
- alox12 has calcium ion binding [PMID 28528958]
- alox12 has oxidoreductase activity, acting on single donors with incorporation of molecular oxygen, incorporation of two atoms of oxygen [PMID 28528958]
Other statements:
- alox12 (located in nucleus) [PMID 22143766]
- arachidonate 12(S)-lipoxygenase activity